Pathway: Toll and Imd signaling pathway
KEGG reference pathway map04624
Class: Organismal Systems > Immune system

Insects, such as Drosophila, have evolved complex mechanisms to combat microbial infection. TOLL and IMD pathways are responsible for the immune response that functions through the production of antimicrobial peptides (AMPs). The TOLL pathway mainly detects fungi, Gram-positive bacteria and virulence factors (proteases et al.). Activation of the TOLL pathway results in degradation of Cactus and localization of Dorsal and Dif to the nucleus. On the other hand, the IMD pathway responses to Gram-negative bacteria and leads to the activation of Relish. Dorsal, Dif and Relish induce the transcriptional up-regulation of AMPs in the nucleus.

[Interactions and regulation]
* GNBP3 activates MODSP.
* MODSP activates GRASS.
* GRASS activates SPHINX, SPIRIT and SPHEROIDE.
* SPHEROIDE activates SPE.
* SPE activates SPZ.
* SPZ activates TL.
* TL activates MYD88.
* SPIRIT activates SPE.
* SPHINX activates SPE.
* PGRP activates MODSP.
* PGRP binds GNBP1.
* GNBP1 activates MODSP.
* NEC inhibits PSH.
* PSH activates SPE.
* IRAK4 binds MYD88 and IRAK1.
* IRAK1 phosphorylates NFKBIA.
* NFKBIA binds REL.
* FBXW1_11 activates NFKBIA by ubiquitination.
* REL activates DEF, IM1_2_3/IM4, DRS and CEC.
* DUOX activates Hydrogen peroxide.
* PGRP-LA/PGRP-LD activates PGRP-LC.
* PGRP-LC activates IMD.
* IMD activates MAP3K7.
* MAP3K7 activates MAP2K7 and KEY by phosphorylation.
* MAP3K7 binds MAP3K7IP2.
* MAP2K7 activates JNK by phosphorylation.
* KEY binds IKBKB.
* IKBKB activates NFKB1 by phosphorylation.
* MAP3K4 activates MAP2K3 by phosphorylation.
* MAP2K3 activates P38 by phosphorylation.
* P38 activates ATF2 by phosphorylation.
* PGRP-LE binds PGRP-LC.
* PGRP-LF inhibits PGRP-LC.
* UBE2D binds UBE2V and BIRC2_3.
* UBE2V binds UBE2N.
* BIRC2_3 binds UBE2N.
* BIRC2_3 binds IMD and CASP8 (ubiquitination).
* CASP8 activates IMD.
* CASP8 binds FADD.
* FADD binds IMD.
* PIRK inhibits PGRP-LE, PGRP-LC and IMD.
* PGRP-LE activates IMD.
* ANK1 binds NFKB1.
* FAF1 inhibits NFKB1.
* NFKB1 activates PGRP-LB, PGRP-LF, PIRK, DPT and CEC.

[Orthologs on the map]
* peptidoglycan recognition protein (PGRP, K01446): human PGLYRP2, PGLYRP3, PGLYRP4, PGLYRP1
* FAS-associated death domain protein (FADD, K02373): human FADD
* nuclear factor NF-kappa-B p105 subunit (NFKB1, K02580): human NFKB1
* F-box and WD-40 domain protein 1/11 (FBXW1_11, BTRC, K03362): human FBXW11, BTRC
* caspase 8 (CASP8, K04398) [EC 3.4.22.61]: human CASP8
* TAK1-binding protein 2 (MAP3K7IP2, TAB2, K04404): human TAB2
* mitogen-activated protein kinase kinase kinase 7 (MAP3K7, TAK1, K04427) [EC 2.7.11.25]: human MAP3K7
* mitogen-activated protein kinase kinase kinase 4 (MAP3K4, MEKK4, K04428) [EC 2.7.11.25]: human MAP3K4
* mitogen-activated protein kinase kinase 7 (MAP2K7, MKK7, K04431) [EC 2.7.12.2]: human MAP2K7
* mitogen-activated protein kinase kinase 3 (MAP2K3, MKK3, K04432) [EC 2.7.12.2]: human MAP2K3
* mitogen-activated protein kinase 8/9/10 (c-Jun N-terminal kinase) (JNK, K04440) [EC 2.7.11.24]: human MAPK8, MAPK9, MAPK10
* p38 MAP kinase (P38, K04441) [EC 2.7.11.24]: human MAPK14, MAPK11, MAPK13, MAPK12; budding yeast HOG1
* transcription factor AP-1 (JUN, K04448): human JUN
* cyclic AMP-dependent transcription factor ATF-2 (ATF2, CREBP1, K04450): human ATF2
* myeloid differentiation primary response protein MyD88 (MYD88, K04729): human MYD88
* interleukin-1 receptor-associated kinase 1 (IRAK1, K04730) [EC 2.7.11.1]: human IRAK1
* interleukin-1 receptor-associated kinase 4 (IRAK4, K04733) [EC 2.7.11.1]: human IRAK4
* NF-kappa-B inhibitor alpha (NFKBIA, K04734): human NFKBIA
* ubiquitin-conjugating enzyme E2 D (UBE2D, UBC4, K06689) [EC 2.3.2.23]: human UBE2E3, UBE2D4, UBE2D1, UBE2D2, UBE2D3, UBE2E1, UBE2E2; budding yeast UBC4, UBC5
* inhibitor of nuclear factor kappa-B kinase subunit beta (IKBKB, IKKB, K07209) [EC 2.7.11.10]: human IKBKB
* fos-like antigen, invertebrate (FOSLN, K09031)
* c-Rel proto-oncogene protein (REL, K09254): human REL
* ankyrin-2 (ANK2, ANKB, K09255): human ANK2
* ubiquitin-conjugating enzyme E2 N (UBE2N, BLU, K10580) [EC 2.3.2.23]: human UBE2NL, UBE2N; budding yeast UBC13
* ubiquitin-conjugating enzyme E2 variant (UBE2V, K10704): human UBE2V1P16, UBE2V1, UBE2V2; budding yeast MMS2
* dual oxidase (DUOX, THOX, K13411) [EC 1.6.3.1, 1.11.1.-]: human DUOX2, DUOX1
* baculoviral IAP repeat-containing protein 2/3 (BIRC2_3, K16060): human BIRC2, BIRC3
* protein toll (TL, K18809)
* defensin (DEF, K20668)
* diptericin (DPT, K20669)
* drosomycin (DRS, K20670)
* serine protease persephone (PSH, K20671) [EC 3.4.21.-]
* spatzle-processing enzyme (SPE, K20672) [EC 3.4.21.-]
* gram-positive specific serine protease (GRASS, K20673) [EC 3.4.21.-]
* modular serine protease (MODSP, K20674) [EC 3.4.21.-]
* serine protease immune response integrator (SPIRIT, K20675)
* spheroide (SPHEROIDE, K20676) [EC 3.4.21.-]
* gram-negative bacteria-binding protein 3 (GNBP3, K20692)
* sphinx (SPHINX, K20693) [EC 3.4.21.-]
* protein spaetzle (SPZ, K20694)
* immune-induced peptide 1/2/3 (IM1_2_3, K20695)
* cecropin family pdotein (CEC, K20696)
* gram-negative bacteria-binding protein 1 (GNBP1, K20697)
* necrotic (NEC, K20698)
* immune deficiency (IMD, K20699)
* NF-kappa-B essential modulator (KEY, K20700)
* poor Imd response upon knock-in (PIRK, K20701)
* immune-induced peptide 4 (IM4, K20702)
* FAS-associated factor 1 (FAF1, K20703): human FAF1
* peptidoglycan recognition protein LE (PGRP-LE, K24074)
* peptidoglycan recognition protein LC (PGRP-LC, K24075)
* peptidoglycan-recognition protein LB (PGRP-LB, K24076) [EC 3.5.1.28]
* peptidoglycan-recognition protein LF (PGRP-LF, K24077)
* peptidoglycan recognition protein LA (PGRP-LA, K24092)
* peptidoglycan recognition protein LD (PGRP-LD, K24093)
* peptidoglycan recognition protein SB (PGRP-SB, K24096) [EC 3.5.1.28]
* peptidoglycan recognition protein SD (PGRP-SD, K24097)

[Compounds]
* Hydrogen peroxide (C00027)

[Related pathways]
* MAPK signaling pathway - fly (map04013)
* Ubiquitin mediated proteolysis (map04120)
* Apoptosis - fly (map04214)

[References]
* Merkling SH and van Rij RP. Beyond RNAi: antiviral defense strategies in Drosophila and mosquito. J Insect Physiol 59:159-70 (2013) doi:10.1016/j.jinsphys.2012.07.004
* Valanne S et al. The Drosophila Toll signaling pathway. J Immunol 186:649-56 (2011) doi:10.4049/jimmunol.1002302
* Silverman N et al. Specificity and signaling in the Drosophila immune response. Invertebrate Surviv J 6:163-174 (2009)
* Royet J et al. Peptidoglycan recognition proteins: modulators of the microbiome and inflammation. Nat Rev Immunol 11:837-51 (2011) doi:10.1038/nri3089
* Buchon N et al. Immunity in Drosophila melanogaster--from microbial recognition to whole-organism physiology. Nat Rev Immunol 14:796-810 (2014) doi:10.1038/nri3763
* Ferrandon D et al. The Drosophila systemic immune response: sensing and signalling during bacterial and fungal infections. Nat Rev Immunol 7:862-74 (2007) doi:10.1038/nri2194
* Stokes BA et al. Bacterial and fungal pattern recognition receptors in homologous innate signaling pathways of insects and mammals. Front Microbiol 6:19 (2015) doi:10.3389/fmicb.2015.00019
* Igboin CO et al. The Drosophila melanogaster host model. J Oral Microbiol 4:JOM-4-10368 (2012) doi:10.3402/jom.v4i0.10368
* Buchon N et al. Gut homeostasis in a microbial world: insights from Drosophila melanogaster. Nat Rev Microbiol 11:615-26 (2013) doi:10.1038/nrmicro3074
* Handu M et al. SUMO-Enriched Proteome for Drosophila Innate Immune Response. G3 (Bethesda) 5:2137-54 (2015) doi:10.1534/g3.115.020958
* Lindsay SA and Wasserman SA. Conventional and non-conventional Drosophila Toll signaling. Dev Comp Immunol 42:16-24 (2014) doi:10.1016/j.dci.2013.04.011
* Meinander A et al. Ubiquitylation of the initiator caspase DREDD is required for innate immune signalling. EMBO J 31:2770-83 (2012) doi:10.1038/emboj.2012.121
* Myllymaki H et al. The Drosophila imd signaling pathway. J Immunol 192:3455-62 (2014) doi:10.4049/jimmunol.1303309
* Valanne S et al. Iap2 is required for a sustained response in the Drosophila Imd pathway. Dev Comp Immunol 31:991-1001 (2007) doi:10.1016/j.dci.2007.01.004
* Levy F et al. Peptidomic and proteomic analyses of the systemic immune response of Drosophila. Biochimie 86:607-16 (2004) doi:10.1016/j.biochi.2004.07.007
* Iatsenko I et al. PGRP-SD, an Extracellular Pattern-Recognition Receptor, Enhances Peptidoglycan-Mediated Activation of the Drosophila Imd Pathway. Immunity 45:1013-1023 (2016) doi:10.1016/j.immuni.2016.10.029
* Zaidman-Remy A et al. Drosophila immunity: analysis of PGRP-SB1 expression, enzymatic activity and function. PLoS One 6:e17231 (2011) doi:10.1371/journal.pone.0017231
* Charroux B et al. Cytosolic and Secreted Peptidoglycan-Degrading Enzymes in Drosophila Respectively Control Local and Systemic Immune Responses to Microbiota. Cell Host Microbe 23:215-228.e4 (2018) doi:10.1016/j.chom.2017.12.007
* Koyama H et al. Peptidoglycan recognition protein genes and their roles in the innate immune pathways of the red flour beetle, Tribolium castaneum. J Invertebr Pathol 132:86-100 (2015) doi:10.1016/j.jip.2015.09.003
* PubMed ids linked to this entry: 15556270, 17343912, 17948019, 21209287, 21364998, 21625362, 22076558, 22368770, 22549468, 22824741, 23632253, 23893105, 24706930, 25421701, 25674081, 26290570, 26385528, 27851910, 29398649
